Organism: Homo sapiens

Complexes listed under this subunit:
1. [this subunit], KLHL20 [PDB; PDB:6gy5]
2. [this subunit] x2 [PDB; PDB:2xzs, PDB:1jkt, PDB:3zxt, PDB:2y4p]

Subunit: DAPK1